Pathway: coenzyme A biosynthesis
Organism: Clostridium perfringens (strain SM101 / Type A)

Class: Cofactor biosynthesis

Sub-pathway: CoA from (R)-pantothenate
Step 1 of 5: Type III pantothenate kinase, gene coaX (CPR_2470), UniProt Q0SQ83, EC 2.7.1.33
  (R)-pantothenate + ATP = (R)-4'-phosphopantothenate + ADP + H(+) [RHEA:16373]
  Cofactors: NH4(+), K(+)
  Location: Cytoplasm
  Evidence for the pathway: by sequence model
Step 4 of 5: Phosphopantetheine adenylyltransferase, gene coaD (CPR_1700), UniProt Q0SS92, EC 2.7.7.3
  (R)-4'-phosphopantetheine + ATP + H(+) = 3'-dephospho-CoA + diphosphate [RHEA:19801]
  Cofactors: Mg(2+)
  Location: Cytoplasm
  Evidence for the pathway: by sequence model
